MNXR153978: 3-oxoacyl-[acyl-carrier-protein] reductase (n-C12:0)

Reaction: 3-oxododecanoyl-acp (MNXM1091921) + NADPH (MNXM738702) = NADP(+) (MNXM5) + (R)-3-Hydroxydodecanoyl-[acyl-carrier protein] (MNXM733304)
Not balanced or not checked.

The same reaction in each source database:
- BiGG 3OAR120_2 (3-oxoacyl-[acyl-carrier-protein] reductase (n-C12:0)): H+ + Nicotinamide adenine dinucleotide phosphate - reduced + 3-oxododecanoyl-acp = (R)-3-Hydroxydodecanoyl-[acyl-carrier protein] + Nicotinamide adenine dinucleotide phosphate
